MNXR121272: reaction in the MetaNetX namespace

Reaction: an [RNA]-3'-ribonucleoside-3'-(5'-diphosphoadenosine) (MNXM163737) = H(+) (MNXM1) + an [RNA]-3'-ribonucleoside-2',3'-cyclophosphate (MNXM727720) + AMP (MNXM728294)
Mass and charge balanced.
Compounds:
- an [RNA]-3'-ribonucleoside-3'-(5'-diphosphoadenosine) (MNXM163737; metacycM:RNA-with-3-prime-pp-5-prime-A-cap), C15H19N5O16P3*2, charge -3, SMILES [*]OP(=O)([O-])OC[C@H]1O[C@@H]([*])[C@H](O)[C@@H]1OP(=O)([O-])OP(=O)([O-])OC[C@H]1O[C@@H](N2C=NC3=C2N=CN=C3N)[C@H](O)[C@@H]1O
- H(+) (MNXM1; mnx:PROTON), H, charge 1, SMILES [H+]
- an [RNA]-3'-ribonucleoside-2',3'-cyclophosphate (MNXM727720; metacycM:Cyclic-Phosphate-Terminated-RNAs), C5H6O9P2*2, charge -2, SMILES [*]OP(=O)([O-])OC[C@H]1O[C@@H]([*])[C@@H]2OP(=O)([O-])O[C@@H]21
- AMP (MNXM728294; chebi:456215), C10H12N5O7P, charge -2, SMILES NC1=NC=NC2=C1N=CN2[C@@H]1O[C@H](COP(=O)([O-])[O-])[C@@H](O)[C@H]1O

The same reaction in each source database:
- MetaCyc RXN-17928: an [RNA]-3'-ribonucleoside-3'-(5'-diphosphoadenosine) => an [RNA]-3'-ribonucleoside-2',3'-cyclophosphate + AMP + H+
